GTP + Oxaloacetic acid = GDP + Phosphoenol-pyruvic acid + CO2 ( Citrate cycle )
Source: INOH, through Pathway Commons. Organism: Homo sapiens.
Genes (2): PCK1, PCK2
Small molecules (3): Oxaloacetate; Phosphoenol-pyruvic acid; carbon dioxide
The pairs below are inferred automatically from reactions and complexes. Any citations are for those, not for the pair itself. Where INOH names a whole class, such as kinases, every member is listed, tested or not.

Relations between its molecules:
- Oxaloacetate is consumed under control of PCK1 [PMID 8325643, 17211624, 17888579, 17888580]; PCK2 [PMID 8645161].
- Phosphoenol-pyruvic acid is consumed under control of PCK1, PCK2.
- Oxaloacetate is used to produce Phosphoenol-pyruvic acid.
- Phosphoenol-pyruvic acid is used to produce Oxaloacetate.
- Each of PCK1, PCK2 controls production of Oxaloacetate, Phosphoenol-pyruvic acid.
- Phosphoenol-pyruvic acid reacts with carbon dioxide.